Reactions with no subsystem in Escherichia coli (part 5 of 5)
Subsystem of Escherichia_coli_MG1655_HMOs (BioModels MODEL2405300001), a genome-scale metabolic model of Escherichia coli. It holds 668 reactions and 482 genes.

reaction | equation | compartment | EC | gene rule | PMID
NADH peroxidase | Hydrogen peroxide + H+ + Nicotinamide adenine dinucleotide - reduced => 2 H2O + Nicotinamide adenine dinucleotide | cytosol | 1.11.1.1 | NP_415138.1 and NP_415139.2 | -
NADPH hydratase | H2O + Nicotinamide adenine dinucleotide phosphate - reduced => (R)-NADPHX | cytosol | - | NP_416293.1 (can also be spontaneous) | -
NADPHX epimerase | (R)-NADPHX <=> (S)-NADPHX | cytosol | - | NP_418588.1 | -
NADPHX dehydratase | ADP + (S)-NADPHX => AMP + H+ + Nicotinamide adenine dinucleotide phosphate - reduced + Phosphate | cytosol | - | NP_418588.1 | -
NADPH hydratase | H2O + Nicotinamide adenine dinucleotide phosphate - reduced => (S)-NADPHX | cytosol | - | NP_416293.1 (can also be spontaneous) | -
NADPH Quinone Reductase (Ubiquinone-8) | H+ + Nicotinamide adenine dinucleotide phosphate - reduced + Ubiquinone-8 => Nicotinamide adenine dinucleotide phosphate + Ubiquinol-8 | cytosol | - | NP_415421.1 or NP_417500.1 or NP_418475.1 | -
Ammomnium proton dissociation | H+ + Ammonia <=> Ammonium | cytosol | - | none (spontaneous) | -
Nitric oxide dioxygenase | Nicotinamide adenine dinucleotide - reduced + 2 Nitric oxide + 2 O2 => H+ + Nicotinamide adenine dinucleotide + 2 Nitrate | cytosol | 1.14.12.17 | NP_417047.1 | -
Nitric oxide dioxygenase | Nicotinamide adenine dinucleotide phosphate - reduced + 2 Nitric oxide + 2 O2 => H+ + Nicotinamide adenine dinucleotide phosphate + 2 Nitrate | cytosol | 1.14.12.17 | NP_417047.1 | -
Naphthoate synthase | O-Succinylbenzoyl-CoA => Coenzyme A + 1,4-Dihydroxy-2-naphthoate | cytosol | 4.1.3.36 | NP_416765.1 | -
5'-nucleotidase (dIMP) | DIMP C10H12N4O7P + H2O => Deoxyinosine + Phosphate | cytosol | - | NP_416794.1 or NP_416862.2 or NP_417224.1 or NP_417858.4 | -
5'-nucleotidase (dIMP) (periplasm) | DIMP C10H12N4O7P + H2O => Deoxyinosine + Phosphate | periplasm | - | NP_415013.1 or NP_418479.1 | -
Nucleoside triphosphate tripolyhydrolase | GTP + H2O => Guanosine + Inorganic triphosphate | cytosol | - | NP_414702.1 | -
2-oxoisovalerate dehydrogenase (acylating; 4-methyl-2-oxopentaoate) | 4-Methyl-2-oxopentanoate + Coenzyme A + Nicotinamide adenine dinucleotide <=> CO2 + Isovaleryl-CoA + Nicotinamide adenine dinucleotide - reduced | cytosol | 1.2.1.25 | - | -
2-Octaprenylphenol hydroxylase | 2-Octaprenylphenol + 0.5 O2 => 2-Octaprenyl-6-hydroxyphenol | cytosol | - | NP_418279.1 | -
2-Octaprenylphenol hydroxylase (NADPH) | 2-Octaprenylphenol + H+ + Nicotinamide adenine dinucleotide phosphate - reduced + O2 => 2-Octaprenyl-6-hydroxyphenol + H2O + Nicotinamide adenine dinucleotide phosphate | cytosol | - | NP_417382.1 | -
5 carboxy 2 oxohept 3 enedioate decarboxylation | 5-Carboxy-2-oxohept-3-enedioate + H+ => 2-Hydroxyhepta-2-4-dienedioate + CO2 | cytosol | - | - | -
2hh24dd hydratase | 2-Hydroxyhepta-2-4-dienedioate + H2O => 2,4-Dihydroxyhept-2-enedioate | cytosol | - | - | -
ORNR | Ornithine => D-Ornithine | cytosol | - | - | -
D Amino acid dehydrogenase  orn D | Flavin adenine dinucleotide oxidized + H2O + D-Ornithine => 5-Amino-2-oxopentanoate + Flavin adenine dinucleotide reduced + Ammonium | cytosol | - | - | -
1 Pyrroline 2 carboxylate cyclation | 5-Amino-2-oxopentanoate <=> 1-Pyrroline-2-carboxylate + H2O + H+ | cytosol | - | none (spontaneous) | -
Delta1 piperideine 2 carboxylate reductase | 1-Pyrroline-2-carboxylate + 2 H+ + Nicotinamide adenine dinucleotide phosphate - reduced => Nicotinamide adenine dinucleotide phosphate + L-Proline | cytosol | - | NP_415322.1 | -
Ring 1,2-phenylacetyl-CoA epoxidase (NADPH) | H+ + Nicotinamide adenine dinucleotide phosphate - reduced + O2 + Phenylacetyl-CoA => H2O + Nicotinamide adenine dinucleotide phosphate + Ring 1,2-epoxyphenylacetyl-CoA | cytosol | - | NP_415906.1 and NP_415907.1 and NP_415908.1 and NP_415909.4 and NP_415910.1 | -
Ring 1,2-epoxyphenylacetyl-CoA isomerase (oxepin-CoA forming) | Ring 1,2-epoxyphenylacetyl-CoA <=> 2-oxepin-2(3H)-ylideneacetyl-CoA | cytosol | - | NP_415912.1 | -
Oxepin-CoA hydrolase/ 3-oxo-5,6-dehydrosuberyl-CoA semialdehyde dehydrogenase (NADP+) | 2-oxepin-2(3H)-ylideneacetyl-CoA + 2 H2O + Nicotinamide adenine dinucleotide phosphate => 3-oxo-5,6-dehydrosuberyl-CoA + 2 H+ + Nicotinamide adenine dinucleotide phosphate - reduced | cytosol | - | NP_415905.1 | -
3-oxo-5,6-dehydrosuberyl-CoA thiolase | 3-oxo-5,6-dehydrosuberyl-CoA + Coenzyme A => 2,3-dehydroadipyl-CoA + Acetyl-CoA | cytosol | 2.3.1.223 | NP_415912.1 and NP_415915.1 | -
2,3-dehydroadipyl-CoA hydratase | 2,3-dehydroadipyl-CoA + H2O <=> (3S)-3-Hydroxyadipyl-CoA | cytosol | 4.2.1.17 | NP_415911.1 or NP_416843.1 or NP_418288.1 | -
Phenylacetyl-CoA thioesterase | H2O + Phenylacetyl-CoA => Coenzyme A + H+ + Phenylacetic acid | cytosol | - | NP_415914.1 | -
PGMT_2 | Beta D Glucose 1 phosphate => D-Glucose 6-phosphate | cytosol | - | - | -
Phosphatidylglycerol phosphate phosphatase (periplasm, n-C14:0) | H2O + Phosphatidylglycerophosphate (didodecanoyl, n-C12:0) => Phosphatidylglycerol (didodecanoyl, n-C12:0) + Phosphate | periplasm | 3.1.3.27 | NP_414952.1 or NP_415794.1 | -
Phosphatidylglycerol phosphate phosphatase (periplasm, n-C14:0) | H2O + Phosphatidylglycerophosphate (ditetradecanoyl, n-C14:0) => Phosphatidylglycerol (ditetradecanoyl, n-C14:0) + Phosphate | periplasm | - | NP_414952.1 or NP_415794.1 | -
Phosphatidylglycerol phosphate phosphatase (periplasm, n-C14:1) | H2O + Phosphatidylglycerophosphate (ditetradec-7-enoyl, n-C14:1) => Phosphatidylglycerol (ditetradec-7-enoyl, n-C14:1) + Phosphate | periplasm | - | NP_414952.1 or NP_415794.1 | -
Phosphatidylglycerol phosphate phosphatase (periplasm, n-C16:0) | H2O + Phosphatidylglycerophosphate (dihexadecanoyl, n-C16:0) => Phosphatidylglycerol (dihexadecanoyl, n-C16:0) + Phosphate | periplasm | 3.1.3.27 | NP_414952.1 or NP_415794.1 | -
Phosphatidylglycerol phosphate phosphatase (periplasm, n-C16:1) | H2O + Phosphatidylglycerophosphate (dihexadec-9-enoyl, n-C16:1) => Phosphatidylglycerol (dihexadec-9-enoyl, n-C16:1) + Phosphate | periplasm | 3.1.3.27 | NP_414952.1 or NP_415794.1 | -
Phosphatidylglycerol phosphate phosphatase (periplasm, n-C18:0) | H2O + Phosphatidylglycerophosphate (dioctadecanoyl, n-C18:0) => Phosphatidylglycerol (dioctadecanoyl, n-C18:0) + Phosphate | periplasm | 3.1.3.27 | NP_414952.1 or NP_415794.1 | -
Phosphatidylglycerol phosphate phosphatase (periplasm, n-C18:1) | H2O + Phosphatidylglycerophosphate (dioctadec-11-enoyl, n-C18:1) => Phosphatidylglycerol (dioctadec-11-enoyl, n-C18:1) + Phosphate | periplasm | 3.1.3.27 | NP_414952.1 or NP_415794.1 | -
Phytase (periplasm) | 6 H2O + Myo-Inositol hexakisphosphate => Myo-Inositol + 6 Phosphate | periplasm | - | NP_415500.1 | -
Phospholipase A1 (phosphatidylethanolamine, n-C12:0) (periplasm) | H2O + Phosphatidylethanolamine (didodecanoyl, n-C12:0) => 2-Acyl-sn-glycero-3-phosphoethanolamine (n-C12:0) + Dodecanoate (n-C12:0) + H+ | periplasm | - | NP_418265.1 | -
Phospholipase A1 (phosphatidylethanolamine, n-C14:0) (periplasm) | H2O + Phosphatidylethanolamine (ditetradecanoyl, n-C14:0) => 2-Acyl-sn-glycero-3-phosphoethanolamine (n-C14:0) + H+ + Tetradecanoate (n-C14:0) | periplasm | - | NP_418265.1 | -
Phospholipase A1 (phosphatidylethanolamine, n-C14:1) (periplasm) | H2O + Phosphatidylethanolamine (ditetradec-7-enoyl, n-C14:1) => 2-Acyl-sn-glycero-3-phosphoethanolamine (n-C14:1) + H+ + Tetradecenoate (n-C14:1) | periplasm | - | NP_418265.1 | -
Phospholipase A1 (phosphatidylethanolamine, n-C16:0) (periplasm) | H2O + Phosphatidylethanolamine (dihexadecanoyl, n-C16:0) => 2-Acyl-sn-glycero-3-phosphoethanolamine (n-C16:0) + H+ + Hexadecanoate (n-C16:0) | periplasm | 3.1.1.32 | NP_418265.1 | -
Phospholipase A1 (phosphatidylethanolamine, n-C16:1) (periplasm) | H2O + Phosphatidylethanolamine (dihexadec-9enoyl, n-C16:1) => 2-Acyl-sn-glycero-3-phosphoethanolamine (n-C16:1) + H+ + Hexadecenoate (n-C16:1) | periplasm | - | NP_418265.1 | -
Phospholipase A1 (phosphatidylethanolamine, n-C18:0) (periplasm) | H2O + Phosphatidylethanolamine (dioctadecanoyl, n-C18:0) => 2-Acyl-sn-glycero-3-phosphoethanolamine (n-C18:0) + H+ + Octadecanoate (n-C18:0) | periplasm | 3.1.1.32 | NP_418265.1 | -
Phospholipase A1 (phosphatidylethanolamine, n-C18:1) (periplasm) | H2O + Phosphatidylethanolamine (dioctadec-11-enoyl, n-C18:1) => 2-Acyl-sn-glycero-3-phosphoethanolamine (n-C18:1) + H+ + Octadecenoate (n-C18:1) | periplasm | - | NP_418265.1 | -
Phospholipase A2 (phosphatidylethanolamine, n-C12:0) (periplasm) | H2O + Phosphatidylethanolamine (didodecanoyl, n-C12:0) => 1-Acyl-sn-glycero-3-phosphoethanolamine (n-C12:0) + Dodecanoate (n-C12:0) + H+ | periplasm | - | NP_418265.1 | -
Lysophospholipase L1 (2-acylglycerophosphoethanolamine, n-C12:0) (periplasm) | 1-Acyl-sn-glycero-3-phosphoethanolamine (n-C12:0) + H2O => Dodecanoate (n-C12:0) + Sn-Glycero-3-phosphoethanolamine + H+ | periplasm | - | NP_415027.1 | -
Phospholipase A2 (phosphatidylethanolamine, n-C14:1) (periplasm) | H2O + Phosphatidylethanolamine (ditetradec-7-enoyl, n-C14:1) => 1-Acyl-sn-glycero-3-phosphoethanolamine (n-C14:1) + H+ + Tetradecenoate (n-C14:1) | periplasm | - | NP_418265.1 | -
Lysophospholipase L1 (2-acylglycerophosphoethanolamine, n-C14:1) (periplasm) | 1-Acyl-sn-glycero-3-phosphoethanolamine (n-C14:1) + H2O => Sn-Glycero-3-phosphoethanolamine + H+ + Tetradecenoate (n-C14:1) | periplasm | - | NP_415027.1 | -
Phospholipase A2 (phosphatidylethanolamine, n-C16:1) (periplasm) | H2O + Phosphatidylethanolamine (dihexadec-9enoyl, n-C16:1) => 1-Acyl-sn-glycero-3-phosphoethanolamine (n-C16:1) + H+ + Hexadecenoate (n-C16:1) | periplasm | - | NP_418265.1 | -
Lysophospholipase L1 (2-acylglycerophosphoethanolamine, n-C16:1) (periplasm) | 1-Acyl-sn-glycero-3-phosphoethanolamine (n-C16:1) + H2O => Sn-Glycero-3-phosphoethanolamine + H+ + Hexadecenoate (n-C16:1) | periplasm | - | NP_415027.1 | -
Peroxyaminoacrylate reductase | Nicotinamide adenine dinucleotide - reduced + Peroxyaminoacrylate => 3-Aminoacrylate + H2O + Nicotinamide adenine dinucleotide | cytosol | - | NP_415530.1 | -
Inorganic diphosphatase | H2O + Diphosphate => H+ + 2 Phosphate | cytosol | 3.6.1.1 | NP_416997.1 or NP_417224.1 or NP_418647.1 | -
Propane-1,2-diol:NADP+ 1-oxidoreductase | H+ + D-Lactaldehyde + Nicotinamide adenine dinucleotide phosphate - reduced => (R)-Propane-1,2-diol + Nicotinamide adenine dinucleotide phosphate | cytosol | 1.1.1 | NP_414859.1 | -
Polyphosphate kinase | ATP + Phosphate => ADP + Diphosphate | cytosol | - | NP_416996.1 | -
Polyphosphate kinase | ATP + Diphosphate => ADP + Inorganic triphosphate | cytosol | - | NP_416996.1 | -
Protoporphyrinogen oxidase (aerobic) | 1.5 O2 + Protoporphyrinogen IX => 3 H2O + Protoporphyrin | cytosol | 1.3.3.4 | NP_415730.1 or NP_418246.1 or NP_418292.1 | -
Phenylpropanoate Dioxygenase | H+ + Nicotinamide adenine dinucleotide - reduced + O2 + Phenylpropanoate => Cis-3-(3-carboxyethyl)-3,5-cyclohexadiene-1,2-diol + Nicotinamide adenine dinucleotide | cytosol | 1.14.12.19 | NP_417033.1 and NP_417034.1 and NP_417035.1 and NP_417037.1 | -
2,3-dihydroxyphenylpropionate dehydrogenase | Cis-3-(3-carboxyethyl)-3,5-cyclohexadiene-1,2-diol + Nicotinamide adenine dinucleotide => 3-(2,3-Dihydroxyphenyl)propanoate + H+ + Nicotinamide adenine dinucleotide - reduced | cytosol | 1.3.1.87 | NP_417036.1 | -
Phosphonate hydrogenase (periplasm) | H2O + Phosphonate => Hydrogen + Phosphate | periplasm | - | NP_414917.2 | -
Pseudouridine kinase | ATP + Pseudouridine => ADP + H+ + Pseudouridine 5 phosphate | cytosol | - | NP_416671.1 | -
Phospho-threonine phosphatase | H2O + L-Threonine O-3-phosphate <=> Phosphate + L-Threonine | cytosol | - | - | -
Phospho-L-threonine phosphatase (periplasmic) | H2O + L-Threonine O-3-phosphate => Phosphate + L-Threonine | periplasm | 3.1.3 | NP_414917.2 or NP_418479.1 | -
Pyruvate kinase(2) | H+ + Phosphoenolpyruvate + UDP => Pyruvate + UTP | cytosol | 2.7.1.40 | NP_416368.1 | -
Pyruvate kinase(4) | CDP + H+ + Phosphoenolpyruvate => CTP + Pyruvate | cytosol | 2.7.1.40 | NP_416368.1 | -
CDP-diacylglycerol synthetase (n-C14:0) | CTP + H+ + 1,2-ditetradecanoyl-sn-glycerol 3-phosphate => CDP-1,2-ditetradecanoylglycerol + Diphosphate | cytosol | 2.7.7.41 | NP_414717.2 or NP_415927.1 | -
CDP-Diacylglycerol pyrophostatase (n-C14:0) | CDP-1,2-ditetradecanoylglycerol + H2O => CMP + 2 H+ + 1,2-ditetradecanoyl-sn-glycerol 3-phosphate | cytosol | 3.6.1.26 | NP_418353.1 | -
Phosphatidate phosphatase (n-C14:0) | H2O + 1,2-ditetradecanoyl-sn-glycerol 3-phosphate => 1,2-Diacyl-sn-glycerol (ditetradecanoyl, n-C14:0) + Phosphate | cytosol | - | NP_415794.1 | -
Diacylglycerol kinase (n-C14:0) | 1,2-Diacyl-sn-glycerol (ditetradecanoyl, n-C14:0) + ATP => ADP + H+ + 1,2-ditetradecanoyl-sn-glycerol 3-phosphate | cytosol | - | NP_418466.1 | -
CDP-diacylglycerol synthetase (n-C18:0) | CTP + H+ + 1,2-dioctadecanoyl-sn-glycerol 3-phosphate => CDP-1,2-dioctadecanoylglycerol + Diphosphate | cytosol | 2.7.7.41 | NP_414717.2 or NP_415927.1 | -
CDP-Diacylglycerol pyrophostatase (n-C18:0) | CDP-1,2-dioctadecanoylglycerol + H2O => CMP + 2 H+ + 1,2-dioctadecanoyl-sn-glycerol 3-phosphate | cytosol | 3.6.1.26 | NP_418353.1 | -
Phosphatidate phosphatase (n-C18:0) | H2O + 1,2-dioctadecanoyl-sn-glycerol 3-phosphate => 1,2-Diacyl-sn-glycerol (dioctadecanoyl, n-C18:0) + Phosphate | cytosol | - | NP_415794.1 | -
Diacylglycerol kinase (n-C18:0) | 1,2-Diacyl-sn-glycerol (dioctadecanoyl, n-C18:0) + ATP => ADP + H+ + 1,2-dioctadecanoyl-sn-glycerol 3-phosphate | cytosol | - | NP_418466.1 | -
CDP-diacylglycerol synthetase (n-C18:1) | CTP + H+ + 1,2-dioctadec-11-enoyl-sn-glycerol 3-phosphate => CDP-1,2-dioctadec-11-enoylglycerol + Diphosphate | cytosol | 2.7.7.41 | NP_414717.2 or NP_415927.1 | -
CDP-Diacylglycerol pyrophostatase (n-C18:1) | CDP-1,2-dioctadec-11-enoylglycerol + H2O => CMP + 2 H+ + 1,2-dioctadec-11-enoyl-sn-glycerol 3-phosphate | cytosol | 3.6.1.26 | NP_418353.1 | -
Phosphatidate phosphatase (n-C18:1) | H2O + 1,2-dioctadec-11-enoyl-sn-glycerol 3-phosphate => 1,2-Diacyl-sn-glycerol (dioctadec-11-enoyl, n-C18:1) + Phosphate | cytosol | - | NP_415794.1 | -
Diacylglycerol kinase (n-C18:1) | 1,2-Diacyl-sn-glycerol (dioctadec-11-enoyl, n-C18:1) + ATP => ADP + H+ + 1,2-dioctadec-11-enoyl-sn-glycerol 3-phosphate | cytosol | - | NP_418466.1 | -
RE2954 | DTDP + H+ + Phosphoenolpyruvate => DTTP + Pyruvate | cytosol | - | NP_416368.1 | -
Nucleoside triphosphate pyrophosphorylase (dttp) | DTTP + H2O => DTMP + H+ + Diphosphate | cytosol | 3.6.1.19, 3.6.1.9 | NP_416754.1 or NP_417261.1 or NP_417714.1 | -
Pyrimidine oxygenase | H+ + Nicotinamide adenine dinucleotide - reduced + O2 + Uracil => Nicotinamide adenine dinucleotide + Ureidoacrylate peracid | cytosol | - | NP_415527.4 or (NP_415527.4 and NP_415532.3) | -
Quinol monooxygenase (Ubiquinol-8) | 2 O2 + Ubiquinol-8 => 2 H+ + 2 Superoxide anion + Ubiquinone-8 | cytosol | - | NP_417501.1 | -
Quinate dehydrogenase  NADP | Nicotinamide adenine dinucleotide phosphate + Quinate <=> 3-Dehydroquinate + H+ + Nicotinamide adenine dinucleotide phosphate - reduced | cytosol | - | - | -
Quinate dehydrogenase (NADP) | Nicotinamide adenine dinucleotide phosphate + Quinate => 3-Dehydroquinate + H+ + Nicotinamide adenine dinucleotide phosphate - reduced | cytosol | - | NP_416207.1 | -
Ribose 5-phosphate phosphatase | H2O + Alpha-D-Ribose 5-phosphate => Phosphate + D-Ribose | periplasm | - | NP_414917.2 or NP_418479.1 | -
Raffinose hydrolase | H2O + Raffinose => D-Fructose + Melibiose | periplasm | 3.2.1.26 | - | -
SAOR | Diacetyl + Nicotinamide adenine dinucleotide - reduced + H+ => S-acetoin + Nicotinamide adenine dinucleotide | cytosol | - | NP_416641.1 | -
S-sulfo-L-cysteine sulfite lyase | 2 Reduced glutathione + S-Sulfo-L-cysteine => L-Cysteine + Oxidized glutathione + H+ + Sulfite | cytosol | - | - | -
THZSN | L-Cysteine + 1-deoxy-D-xylulose + L-Tyrosine => 4-Hydroxy-benzyl alcohol + 4-Methyl-5-(2-hydroxyethyl)-thiazole + CO2 + H2O + 2 H+ + Ammonium + Pyruvate | cytosol | - | - | -
Selenate adenylyltransferase | ATP + H+ + Selenate => Adenylylselenate + Diphosphate | cytosol | 2.7.7.4 | - | -
Adenylyl-selenate kinase | Adenylylselenate + ATP => 3'-Phosphoadenylylselenate + ADP + H+ | cytosol | 2.7.1.25 | - | -
Phosphoadenylyl selenate reductase  thioredoxin | 3'-Phosphoadenylylselenate + Reduced thioredoxin => 2 H+ + Adenosine 3',5'-bisphosphate + Selenite + Oxidized thioredoxin | cytosol | - | NP_415025.4 | -
Superoxide dismutase | 2 H+ + 2 Superoxide anion => Hydrogen peroxide + O2 | periplasm | 1.15.1.1 | NP_416163.1 | -
Succinate dehyrdogenase | Flavin adenine dinucleotide reduced + Ubiquinone-8 => Flavin adenine dinucleotide oxidized + Ubiquinol-8 | cytosol | - | NP_416214.1 and NP_417249.4 | -
D Tagatose 1 phosphate kinase | ATP + D-Tagatose-1-phosphate => ADP + 3 H+ + D-Tagatose 1,6-biphosphate | cytosol | - | NP_416237.3 | -
Hydrogen peroxide reductase (thioredoxin) | Hydrogen peroxide + Reduced thioredoxin => 2 H2O + Oxidized thioredoxin | cytosol | 1.11.1.15, 1.11.1.16 | NP_415025.4 or NP_416225.1 or NP_416975.1 or (NP_415139.2 and NP_417077.1) or (NP_415139.2 and NP_418228.2) or (NP_416975.1 and NP_417077.1) or (NP_416975.1 and NP_418228.2) or (NP_415138.1 and NP_415139.2 and NP_417077.1) or (NP_415138.1 and NP_415139.2 and NP_418228.2) | -
L-allo-Threonine Aldolase | L-Allo-threonine => Acetaldehyde + Glycine | cytosol | - | NP_415391.1 or NP_417046.1 | -
Thiamine kinase | ATP + Thiamin => ADP + H+ + Thiamin monophosphate | cytosol | 2.7.1.89 | NP_415624.1 | -
TNT nitroreductase 4 Hydroxylamino 2 6 dinitrotoluene | H+ + 2 Nicotinamide adenine dinucleotide phosphate - reduced + 2 4 6 Trinitrotoluene => 4 Hydroxylamino 2 6 dinitrotoluene + H2O + 2 Nicotinamide adenine dinucleotide phosphate | cytosol | - | NP_416167.1 | -
2 4 6 dinitrotoluene meisenheimer dihydrideTNT derived hydroxylamines condensation | 4 Hydroxylamino 2 6 dinitrotoluene + 2 4 6 trinitrotoluene Meisenheimer dihydride complex => N N bis 3 5 dinitrotolyl amine + H2O + Nitrite | cytosol | - | none (spontaneous) | -
TNT nitroreductase 2 Hydroxylamino 4 6 dinitrotoluene | H+ + 2 Nicotinamide adenine dinucleotide phosphate - reduced + 2 4 6 Trinitrotoluene => 2 Hydroxylamino 4 6 dinitrotoluene + H2O + 2 Nicotinamide adenine dinucleotide phosphate | cytosol | - | NP_416167.1 | -
2 4 6 dinitrotoluene meisenheimer dihydrideTNT derived hydroxylamines condensation | 2 Hydroxylamino 4 6 dinitrotoluene + 2 4 6 trinitrotoluene Meisenheimer dihydride complex => N 2 methyl 3 5 dinitrophenyl 4 methyl 3 5 dinitroaniline + H2O + Nitrite | cytosol | - | none (spontaneous) | -
TNT nitroreductase Meisenheimer monohydride complex forming | H+ + Nicotinamide adenine dinucleotide phosphate - reduced + 2 2 4 6 Trinitrotoluene => Nicotinamide adenine dinucleotide phosphate + 2 2 4 6 Trinitrotoluene Meisenheimer monohydride complex | cytosol | - | - | -
TNT nitroreductase Meisenheimer dihydride complex forming | H+ + Nicotinamide adenine dinucleotide phosphate - reduced + 2 2 4 6 Trinitrotoluene Meisenheimer monohydride complex => Nicotinamide adenine dinucleotide phosphate + 2 2 4 6 trinitrotoluene Meisenheimer dihydride complex | cytosol | - | - | -
Phospho-L-tyrosine phosphatase (periplasmic) | H2O + Phosphotyrosine => Phosphate + L-Tyrosine | periplasm | - | NP_418479.1 | -
UDP-N-acetyl-D-galactosamine pyrophosphohydrolase (periplasm) | H2O + UDP-N-acetyl-D-galactosamine => N-Acetyl-D-galactosamine 1-phosphate + 2 H+ + UMP | periplasm | 3.6.1.45 | NP_415013.1 | -
N-acetyl-D-galactosamine 1-phosphatase (periplasm) | N-Acetyl-D-galactosamine 1-phosphate + H2O => N-Acetyl-D-galactosamine + Phosphate | periplasm | 3.1.3.10 | - | -
UDP-N-acetyl-D-glucosamine pyrophosphohydrolase (periplasm) | H2O + UDP-N-acetyl-D-glucosamine => N-Acetyl-D-glucosamine 1-phosphate + 2 H+ + UMP | periplasm | 3.6.1.45 | NP_415013.1 | -
UDPgalactose pyrophosphohydrolase | H2O + UDPgalactose => Alpha-D-Galactose 1-phosphate + 2 H+ + UMP | periplasm | 3.6.1.45 | NP_415013.1 | -
D-galactose 1-phosphatase | Alpha-D-Galactose 1-phosphate + H2O => D-Galactose + Phosphate | periplasm | 3.1.3.94 | NP_415522.1 | -
UDP-D-glucuronate pyrophosphohydrolase (periplasm) | H2O + UDP-D-glucuronate => D-Glucuronate 1-phosphate + 2 H+ + UMP | periplasm | - | NP_415013.1 | -
Uricase | 2 H2O + O2 + Urate => Allantoin + CO2 + Hydrogen peroxide | cytosol | 1.7.3.3 | - | -
Allantoinase | Allantoin + H2O => Allantoate + H+ | cytosol | 3.5.2.5 | NP_415045.1 | -
Allantoate amidohydrolase | Allantoate + 2 H2O + 2 H+ => CO2 + 2 Ammonium + (-)-Ureidoglycolate | cytosol | 3.5.3.9 | NP_415049.1 | -
Allantoate amidinohydrolase | Allantoate + H2O + 2 H+ => CO2 + Ammonium + S-ureidoglycine | cytosol | - | NP_415049.1 | -
Ureidoglycine aminohydrolase | H2O + S-ureidoglycine => Ammonium + (-)-Ureidoglycolate | cytosol | - | NP_415048.1 | -
ATP maintenance requirement | ATP + H2O => ADP + H+ + Phosphate | cytosol | 3.6.1.15, 3.6.1.3, 3.6.1.5 | - | -
ADPribose diphosphatase | ADPribose + H2O => AMP + 2 H+ + Alpha-D-Ribose 5-phosphate | cytosol | 3.6.1.13 | NP_417506.1 or NP_417856.1 | -
(S)-alpha-hydroxyglutarate dehydrogenase | (S)-2-Hydroxyglutarate + Nicotinamide adenine dinucleotide <=> 2-Oxoglutarate + H+ + Nicotinamide adenine dinucleotide - reduced | cytosol | 1.1.1.272, 1.1.1.399 | NP_417241.1 or NP_417388.1 | -
2-Oxogluterate dehydrogenase | 2-Oxoglutarate + Coenzyme A + Nicotinamide adenine dinucleotide => CO2 + Nicotinamide adenine dinucleotide - reduced + Succinyl-CoA | cytosol | 1.2.1.52, 1.2.4.2, 1.8.1.4, 2.3.1.61 | NP_414658.1 or (NP_414658.1 and NP_415254.1 and NP_415255.1) | -
Oxoglutarate dehydrogenase (lipoamide) | 2-Oxoglutarate + H+ + Lipoamide <=> CO2 + S Succinyldihydrolipoamide | cytosol | 1.2.4.2 | - | -
Oxoglutarate dehydrogenase (dihydrolipoamide S-succinyltransferase) | Coenzyme A + S Succinyldihydrolipoamide => Dihydrolipoamide + Succinyl-CoA | cytosol | 2.3.1.61 | - | -
Pyruvate dehydrogenase (dihydrolipoamide dehydrogenase) reversible | Dihydrolipoamide + Nicotinamide adenine dinucleotide => H+ + Lipoamide + Nicotinamide adenine dinucleotide - reduced | cytosol | 1.8.1.4 | NP_414838.2 | -
Cadaverine aminotranferase | 1,5-Diaminopentane + 2-Oxoglutarate => L-Glutamate + H2O + H+ + Piperideine | cytosol | - | - | -
Piperideine dehydrogenase | 2 H2O + Nicotinamide adenine dinucleotide + Piperideine => 5-Aminopentanoate + H+ + Nicotinamide adenine dinucleotide - reduced | cytosol | 1.5.1 | NP_417594.3 | -
Glutarate hydroxylase | 2-Oxoglutarate + Glutarate + O2 => (S)-2-Hydroxyglutarate + CO2 + Succinate | cytosol | - | NP_417145.4 | -
S-2-hydroxyglutarate oxidase | (S)-2-Hydroxyglutarate + O2 => 2-Oxoglutarate + Hydrogen peroxide | cytosol | - | NP_417146.2 | -
Crotonobetainyl-CoA: carnitine CoA transferase | L-Carnitine + Crotonobetainyl-CoA <=> L-Carnitinyl-CoA + Crotonobetaine | cytosol | 2.8.3.21 | NP_414580.1 | -
Carnityl-CoA dehydratse | L-Carnitinyl-CoA <=> Crotonobetainyl-CoA + H2O | cytosol | 4.2.1.149 | NP_414578.2 | -
Dehydroglycine Hydratase | Dehydroglycine + H2O + H+ => Glyoxylate + Ammonium | cytosol | - | none (spontaneous) | -
Dihydromonapterin reductase | Dihydromonapterin + H+ + Nicotinamide adenine dinucleotide phosphate - reduced => Nicotinamide adenine dinucleotide phosphate + Tetrahydromonapterin | cytosol | - | NP_416123.1 | -
L Phenylalanine tetrahydrobiopterinoxygen oxidoreductase  Tetrahydromonapterin | O2 + L-Phenylalanine + Tetrahydromonapterin => Dihydromonapterin + H2O + L-Tyrosine | cytosol | - | - | -
Tyrosine lyase | S-Adenosyl-L-methionine + Nicotinamide adenine dinucleotide phosphate - reduced + L-Tyrosine => P-Cresol + 5'-Deoxyadenosine + Dehydroglycine + H+ + L-Methionine + Nicotinamide adenine dinucleotide phosphate | cytosol | 4.1.99.19 | NP_418418.2 | -
Ferrypyoverdine  dissociation reduction  Pputida specific | 2 Ferrypyoverdine P putida KT2440 specific + Reduced pyrroloquinoline-quinone <=> 2 Fe2+ + 2 H+ + Pyrroloquinoline-quinone + 2 Pyoverdine P putida specific | periplasm | - | - | -
Phenethylamine pqq  oxidoreductase  deaminating | H2O + Phenethylamine + Pyrroloquinoline-quinone => Ammonium + Phenylacetaldehyde + Reduced pyrroloquinoline-quinone | periplasm | - | YP_026259.1 | -
Ferroxamine reductase | 2 Generic ferrioxamine-Fe-III + Reduced riboflavin => 2 Fe2+ + 2 Ferroxamine minus Fe(3) + 2 H+ + Riboflavin C17H20N4O6 | cytosol | - | NP_418286.1 or NP_418787.1 | -
Flavin reductase | H+ + Nicotinamide adenine dinucleotide phosphate - reduced + Riboflavin C17H20N4O6 => Nicotinamide adenine dinucleotide phosphate + Reduced riboflavin | cytosol | 1.5.1.30, 1.5.1.41 | NP_418286.1 or (NP_417243.1 and NP_417244.1) | -
Salmochelin S4 Fe III reduction Fe III unloading | Reduced riboflavin + 2 Salmochelin-S4-Fe-III => 2 Fe2+ + 4 H+ + Riboflavin C17H20N4O6 + 2 Salmochelin-S4 | cytosol | - | - | -
Flavin reductase (NAD) | H+ + Nicotinamide adenine dinucleotide - reduced + Riboflavin C17H20N4O6 => Nicotinamide adenine dinucleotide + Reduced riboflavin | cytosol | 1.5.1.36, 1.5.1.41 | NP_418286.1 | -
GcvH-L complex ADP ribosylation | N-Lipoyl gcvh-L protein + Nicotinamide adenine dinucleotide => N-Lipoyl ADP-ribose gcvh-L protein + Nicotinamide | cytosol | - | - | -
GcvH-L complex reverse ADP ribosylation | N-Lipoyl ADP-ribose gcvh-L protein + H2O => ADPribose + N-Lipoyl gcvh-L protein + H+ | cytosol | - | NP_415563.1 | -
1,4-alpha-glucan branching enzyme (glycogen -> bglycogen) | Glycogen C6H10O5 => Branching glycogen | cytosol | 2.4.1.18 | NP_417890.1 | -
Glycogen debranching enzyme (bglycogen -> glycogen) | Branching glycogen => Glycogen C6H10O5 | cytosol | 2.4.1.18 | NP_417889.1 | -
3-hydroxyacyl-CoA dehydrogenase (3-oxooctadecanoyl-CoA), peroxisomal | 3-Oxooctadecanoyl-CoA + H+ + Nicotinamide adenine dinucleotide - reduced <=> (S)-3-Hydroxyoctadecanoyl-CoA + Nicotinamide adenine dinucleotide | cytosol | 1.1.1.35 | NP_416843.1 or NP_418288.1 | -
3-hydroxyacyl-CoA dehydrogenase (3-oxooctadecanoyl-CoA) | (S)-3-Hydroxyoctadecanoyl-CoA + Nicotinamide adenine dinucleotide => 3-Oxooctadecanoyl-CoA + H+ + Nicotinamide adenine dinucleotide - reduced | cytosol | 1.1.1.35 | NP_416843.1 or NP_418288.1 | -